Ferrochelatase (gene DKFZp686P18130, UniProt Q7KZA3, HMDBP09180)

Organism: Homo sapiens
Type: enzyme
General function: Involved in ferrochelatase activity
Specific function: Catalyzes the ferrous insertion into protoporphyrin IX
Domains: Ferrochelatase (PF00762)

Associated metabolites:
Formyl-CoA; Protoporphyrin IX; Cholic acid (PMID 10592235)

Gene Ontology:
Function: ferrochelatase activity; catalytic activity; lyase activity
Process: porphyrin biosynthetic process; nitrogen compound metabolic process; metabolic process; porphyrin metabolic process; tetrapyrrole metabolic process; heme biosynthetic process